# Gibberellin A44 diacid
KEGG compound C06095
Also called: Gibberellin A44 open lactone

## Properties
* Formula: C20H28O6
* Exact mass: 364.1886
* Mol weight: 364.43

## Reactions
* Gibberellin A44 diacid + 2-Oxoglutarate + Oxygen <=> Gibberellin A19 + Succinate + CO2 + H2O (R03806, EC 1.14.11.12)
* Gibberellin A53 + 2-Oxoglutarate + Oxygen <=> Gibberellin A44 diacid + Succinate + CO2 (R05097, EC 1.14.11.12)
* Gibberellin A15 open lactone <=> Gibberellin A44 diacid (R06330)

## Pathways
* Diterpenoid biosynthesis (map00904)
* Metabolic pathways (map01100)
* Biosynthesis of secondary metabolites (map01110)

## Modules
* Gibberellin A4/A1 biosynthesis, plants, GA12/GA53 => GA4/GA1 (M00928)

## Classification
* Lipids > PR  Prenol lipids > PR01 Isoprenoids > PR0104 C20 isoprenoids (diterpenes) > PR010417 Gibberellins
* Phytochemical compounds > Terpenoids > Diterpenoids (C20) > Gibberellins

## Cross-references
* CAS: 88373-65-3
* PubChem: 8361
* ChEBI: 27531
* LIPIDMAPS: LMPR0104170008
* NIKKAJI: J2.761.056K
